Type: protein
Organism: Homo sapiens

Targets:
1. [this protein] down-regulates the activity of CFTR by phosphorylation at Ser737. PMID 24727471
2. [this protein] down-regulates the activity of PPP1CA by phosphorylation at Thr320. PMID 12393858

Regulator: LMTK2
Identifier: Q8IWU2
Protein name: Serine/threonine-protein kinase LMTK2